Psychiatric and cognitive SNPs mark eQTLs that are associated with gene expression within the neurotrophin signaling pathway
GWAS SNPs Impact Shared Regulatory Pathways Amongst Multimorbid Psychiatric Disorders and Cognitive Functioning. Evgeniia Golovina, et al. Front Psychiatry. 2020;11:560751. PMC7649776, F4

Psychiatric and cognitive SNPs mark eQTLs that are associated with gene expression within the neurotrophin signaling pathway. The co-occurrence of the affected shared or phenotype-specific eGenes and imbalance in gene expression within this pathway may lead to a series of cellular functions and events associated with psychiatric and cognitive phenotypes and the multimorbidities between them.

Automatic matches of the figure's words to Homo sapiens gene names (unchecked): FRS2, CRK, APP, GRB2, NGF, GAB1, SHE, IRS1, BAD, RHOA, TRAF6, BAX, CDC42
